Axonal growth inhibition (RHOA activation)
Signed pathway graph from Reactome. Organism: Homo sapiens.

RhoA (Mg cofactor):GDP is a complex of RHOA:RHO-GDI:p75NTR:NgR:myelin component
RhoA (Mg cofactor):GDP activates or gives rise to (+) RhoA (Mg cofactor):GTP
RHO-GDI:p75NTR:NgR:myelin component is a complex of RHOA:RHO-GDI:p75NTR:NgR:myelin component
ARHGEF1 activates or gives rise to (+) RhoA (Mg cofactor):GTP
p75NTR:NgR is a complex of NGFR
p75NTR:NgR:LINGO1 is a complex of LINGO1, p75NTR:NgR
p75NTR:NgR:LINGO1:myelin component is a complex of p75NTR:NgR:LINGO1, Myelin component

Genes (4): ARHGEF1, LINGO1, NGFR, RHOA